C8x-C8y:*-S1a:N5x+N5x-N5x+N5x
KEGG reaction class RC03222 (atom-type changes at the reaction centre, the different atoms and the matched atoms)

## Substrate-product pairs
  tRNA containing 6-isopentenyladenosine / 2-Thio-N6-dimethylallyladenine in tRNA
  N6-L-Threonylcarbamoyladenine in tRNA / 2-Thio-N6-L-threonylcarbamoyladenine in tRNA

## Reactions
  tRNA containing 6-isopentenyladenosine + Sulfur donor + S-Adenosyl-L-methionine <=> 2-Thio-N6-dimethylallyladenine in tRNA + L-Methionine + 5'-Deoxyadenosine (R10646)
  N6-L-Threonylcarbamoyladenine in tRNA + Sulfur donor + S-Adenosyl-L-methionine <=> 2-Thio-N6-L-threonylcarbamoyladenine in tRNA + L-Methionine + 5'-Deoxyadenosine (R10650)

## Orthologs
  tRNA-2-methylthio-N6-dimethylallyladenosine synthase [EC:2.8.4.3] (K06168)
